Phosphoribosylformylglycinamidine synthase subunit PurL (gene PURL, UniProt A5UMW9, HMDBP13464); also called FGAM synthase, Formylglycinamide ribonucleotide amidotransferase subunit II, Glutamine amidotransferase PurL, Phosphoribosylformylglycinamidine synthase subunit II, FGAR amidotransferase II, FGAR-AT II

Organism: Methanobrevibacter smithii ATCC 35061
EC: 6.3.5.3
Specific function: Part of the phosphoribosylformylglycinamidine synthase complex involved in the purines biosynthetic pathway. Catalyzes the ATP-dependent conversion of formylglycinamide ribonucleotide (FGAR) and glutamine to yield formylglycinamidine ribonucleotide (FGAM) and glutamate. The FGAM synthase complex is composed of three subunits. PurQ produces an ammonia molecule by converting glutamine to glutamate. PurL transfers the ammonia molecule to FGAR to form FGAM in an ATP-dependent manner. PurS interacts with PurQ and PurL and is thought to assist in the transfer of the ammonia molecule from PurQ to PurL.
Domains: AIRS (PF00586), AIRS_C (PF02769), FGAR-AT_linker (PF18072)

Pathways:
Biosynthesis of secondary metabolites (map01110); IMP biosynthesis via de novo pathway; Purine metabolism (map00230)

Associated metabolites:
Acetamidine

Gene Ontology:
Biological process: 'de novo' IMP biosynthetic process
Cellular component: cytoplasm
Molecular function: magnesium ion binding; ATP binding; phosphoribosylformylglycinamidine synthase activity

References:
PMID 17563350